Pathway: CTP biosynthesis via de novo pathway
Organism: Ehrlichia canis (strain Jake)

Class: Pyrimidine metabolism

Sub-pathway: UDP from UMP (UMPK route)
Step 1 of 1: Uridylate kinase, gene pyrH (Ecaj_0759), UniProt Q3YR64, EC 2.7.4.22
  UMP + ATP = UDP + ADP [RHEA:24400]
  Regulation: Allosterically activated by GTP. Inhibited by UTP.
  Location: Cytoplasm
  Evidence for the pathway: by sequence model

Sub-pathway: CTP from UDP
Step 2 of 2: CTP synthase, gene pyrG (Ecaj_0114), UniProt Q3YSZ0, EC 6.3.4.2
  UTP + L-glutamine + ATP + H2O = CTP + L-glutamate + ADP + phosphate + 2 H(+) [RHEA:26426]
  L-glutamine + H2O = L-glutamate + NH4(+) [RHEA:15889]
  UTP + NH4(+) + ATP = CTP + ADP + phosphate + 2 H(+) [RHEA:16597]
  Regulation: Allosterically activated by GTP, when glutamine is the substrate; GTP has no effect on the reaction when ammonia is the substrate. The allosteric effector GTP functions by stabilizing the protein conformation that binds the tetrahedral intermediate(s) formed during glutamine hydrolysis. Inhibited by the product CTP, via allosteric rather than competitive inhibition.
  Evidence for the pathway: by sequence model
